# plasmepsin I
EC 3.4.23.38
Class: Hydrolases > Acting on peptide bonds (peptidases) > Aspartic endopeptidases
Also called: aspartic hemoglobinase I; PFAPG; malaria aspartic hemoglobinase

Reaction:
- Hydrolysis of the -Phe33!Leu- bond in the alpha-chain of hemoglobin, leading to denaturation of the molecule

Comment:
- Known from the malaria organism, Plasmodium. About 37 kDa. In peptidase family A1 (pepsin A family), closest to cathepsin D and renin in structure. Inhibited by pepstatin. Formerly included in EC 3.4.23.6

Orthologs:
- plasmepsin I (PMI, K06007)

History:
- EC 3.4.23.38 created 1995

References:
- Goldberg DE et al. Hemoglobin degradation in the human malaria pathogen Plasmodium falciparum: a catabolic pathway initiated by a specific aspartic protease. J Exp Med 173:961-9 (1991) PMID:2007860
- Francis SE et al. Molecular characterization and inhibition of a Plasmodium falciparum aspartic hemoglobinase. EMBO J 13:306-17 (1994) PMID:8313875
- Gluzman IY et al. Order and specificity of the Plasmodium falciparum hemoglobin degradation pathway. J Clin Invest 93:1602-8 (1994) PMID:8163662
